# Transferred to 7.4.2.6
EC 3.6.3.23
Class: Hydrolases > Acting on acid anhydrides > Acting on acid anhydrides to catalyse transmembrane movement of substances

[Comment]
  Transferred entry: oligopeptide-transporting ATPase. Now EC 7.4.2.6, oligopeptide-transporting ATPase

[History]
  EC 3.6.3.23 created 2000, deleted 2018
